Alpha-ribazole biosynthesis in Roseobacter denitrificans (strain ATCC 33942 / OCh 114) (Erythrobacter sp. (strain OCh 114)) (Roseobacter denitrificans)

Class: Nucleoside biosynthesis

Sub-pathway: alpha-ribazole from 5,6-dimethylbenzimidazole
Step 1 of 2: Nicotinate-nucleotide--dimethylbenzimidazole phosphoribosyltransferase, gene cobT (RD1_1827), UniProt Q169A0, EC 2.4.2.21
  5,6-dimethylbenzimidazole + nicotinate beta-D-ribonucleotide = alpha-ribazole 5'-phosphate + nicotinate + H(+) [RHEA:11196]
  Function: Catalyzes the synthesis of alpha-ribazole-5'-phosphate from nicotinate mononucleotide (NAMN) and 5,6-dimethylbenzimidazole (DMB).
  Evidence for the pathway: by sequence model
